How p-CREB acts as a common downstream effector for multiple signaling pathways that regulate BCRP mRNA expression Xie, et.al
Functional cyclic AMP response element in the breast cancer resistance protein (BCRP/ABCG2) promoter modulates epidermal growth factor receptor pathway- or androgen withdrawal-mediated BCRP/ABCG2 transcription in human cancer cells. Yi Xie, et al. Biochim Biophys Acta. ;1849(3):317-327. PMC4336604, Figure 9

Schematic of how p-CREB acts as a common downstream effector for multiple signaling pathways that regulate BCRP mRNA expression Xie, et.al.

Possible Homo sapiens genes, matched automatically to the figure's text: EGF, EGFR, CRTC2
